MNXR119788: 1-acylglycerol-3-phosphate O-acyltransferase

Reaction: hexadecanoyl-CoA + a 1-acyl-sn-glycero-3-phosphate = CoA + 1-acyl-2-hexadecanoyl-sn-glycero-3-phosphate
Not balanced or not checked.
Compounds:
- hexadecanoyl-CoA (MNXM1106160; chebi:57379), C37H62N7O17P3S, charge -4, SMILES CCCCCCCCCCCCCCCC(=O)SCCNC(=O)CCNC(=O)[C@H](O)C(C)(C)COP(=O)([O-])OP(=O)([O-])OC[C@H]1O[C@@H](N2C=NC3=C2N=CN=C3N)[C@H](O)[C@@H]1OP(=O)([O-])[O-]
- a 1-acyl-sn-glycero-3-phosphate (MNXM728506; chebi:57970), C4H6O7P*, charge -2, SMILES [*]C(=O)OC[C@@H](O)COP(=O)([O-])[O-]
- CoA (MNXM727276; chebi:57287), C21H32N7O16P3S, charge -4, SMILES CC(C)(COP(=O)([O-])OP(=O)([O-])OC[C@H]1O[C@@H](N2C=NC3=C2N=CN=C3N)[C@H](O)[C@@H]1OP(=O)([O-])[O-])[C@@H](O)C(=O)NCCC(=O)NCCS
- 1-acyl-2-hexadecanoyl-sn-glycero-3-phosphate (MNXM97180; chebi:64862), C20H36O8P*, charge -2, SMILES [*]C(=O)OC[C@H](COP(=O)([O-])[O-])OC(=O)CCCCCCCCCCCCCCC
EC numbers: 2.3.1.51 (1-acylglycerol-3-phosphate O-acyltransferase)

The same reaction in each source database:
- MetaCyc RXN-16032: palmitoyl-CoA + a 2-lysophosphatidate => a 1-acyl-2-palmitoyl-sn-glycerol 3-phosphate + coenzyme A
- Rhea 33315: a 1-acyl-sn-glycero-3-phosphate + hexadecanoyl-CoA = 1-acyl-2-hexadecanoyl-sn-glycero-3-phosphate + CoA
